Chromosome 3, monosomy 3p25
Organism: Homo sapiens
Source: DisGeNet, disease

Members (3):
1. CAV3, OXTR, SRGAP3